formiminoglutamase
KEGG ortholog K01479
Symbol: hutG
EC: 3.5.3.8

Reactions catalysed:
* N-Formimino-L-glutamate + H2O <=> L-Glutamate + Formamide (R02285)

Pathways:
* Histidine metabolism (map00340)
* Metabolic pathways (map01100)

Modules:
* Histidine degradation, histidine => N-formiminoglutamate => glutamate (M00045)

Functional classification:
* Enzymes > 3. Hydrolases > 3.5  Acting on carbon-nitrogen bonds, other than peptide bonds > 3.5.3  In linear amidines > 3.5.3.8  formimidoylglutamase

Genes in model organisms:
* Bacillus subtilis subsp. subtilis 168: hutG
* Pseudomonas aeruginosa PAO1: PA3175

Cross-references:
* COG: COG3741
* GO: 0050415

References:
* Kaminskas E et al. Urocanase and N-formimino-L-glutamate formiminohydrolase of Bacillus subtilis, two enzymes of the histidine degradation pathway. J Biol Chem 245:3536-44 (1970) PMID:4990470
